Hemicellulose degradation locus of Segatella copri DSM 18205 (PUL0762)
============================================================

Experimentally studied polysaccharide utilization locus (dbCAN-PUL).
Substrate: Hemicellulose
Direction: degradation
Organism: Segatella copri DSM 18205
Genome: NZ_CP102288.1, 3278053-3299246
Loci: NQ544_13805-NQ544_13845
Evidence: RNA-seq, qRT-PCR, gas chromatography and mass spectrometry, thin layer chromatography
PMID: 39636128
CAZyme families: GH10,GH43_12|CBM91,GH5_21

Genes in order:

NQ544_RS13805, 1-1671 (-): CAZyme, GH43_12 + CBM91
NQ544_RS13810, 1879-5985 (-): transcription factor, HTH_AraC,HTH_AraC,DBD-SUPERFAMILY + 0036286,DBD-SUPERFAMILY + 0035607
NQ544_RS13815, 6478-7857 (+): CAZyme, GH5_21
NQ544_RS13820, 7978-11124 (+): transporter, TC 1.B.14.6.1
NQ544_RS13825, 11174-13108 (+): RagB/SusD family nutrient uptake outer membrane protein
NQ544_RS13830, 13148-16015 (+): transporter, TC 1.B.14.6.1
NQ544_RS13835, 16038-17843 (+): RagB/SusD family nutrient uptake outer membrane protein
NQ544_RS13840, 17865-18938 (+): DUF5627 domain-containing protein
NQ544_RS13845, 18987-21194 (+): CAZyme, GH10